Curated chemical-gene interactions, Comparative Toxicogenomics Database
Organism: Mus musculus

Interactions in context:
- [Fluorouracil results in decreased activity of TYMS protein] which results in increased abundance of the compound (PMID 29258758)

Compound: 2'-deoxyuridylic acid (MeSH C007267)
